CALML5 (calmodulin-like 5)
Signalling relations curated in SPIKE. Organism: Homo sapiens.

Member of: CaM (family)
Upstream: ATM regulates (effect not stated) CALML5 by phosphorylation
Interacts with: MAGED1 (Y2H) [PMID 17145710, 17353931]; YWHAQ (Y2H) [PMID 17145710, 17353931]; USF2 (Y2H) [PMID 17145710]; VCL (IP) [PMID 16189514]; PPP4C (Y2H) [PMID 17145710, 17353931]